Curated model of A. baumannii AYE (BioModels MODEL2406250007): TCA cycle
Organism: Acinetobacter baumannii AYE
11 reactions and 17 genes.

reaction | equation | compartment | EC | gene rule | PMID
CS: Citrate synthase | Acetyl-CoA + H2O + Oxaloacetate => Citrate + CoA + H+ | cytosol | 2.3.3.16, 2.3.3.1, 2.3.3.3 | ABAYE_RS04410 | -
ACONT: Aconitate hydratase | Citrate <=> Isocitrate | cytosol | 4.2.1.3 | ABAYE_RS07555 or ABAYE_RS16085 or ABAYE_RS18810 | -
ICDHyr: Isocitrate dehydrogenase (NADP) | Isocitrate + NADP+ => 2-Oxoglutarate + CO2 + NADPH | cytosol | 1.1.1.42 | ABAYE_RS05415 or ABAYE_RS05425 | -
AKGDa: Oxoglutarate dehydrogenase (lipoamide) | 2-Oxoglutarate + H+ + Lipoamide => CO2 + S Succinyldihydrolipoamide | cytosol | 1.2.4.2 | ABAYE_RS04435 | -
AKGDb: Oxoglutarate dehydrogenase (dihydrolipoamide S-succinyltransferase) | CoA + S Succinyldihydrolipoamide => Dihydrolipoamide + Succinyl-CoA | cytosol | 2.3.1.61 | ABAYE_RS04440 | -
SUCOAS: Succinyl-CoA synthetase (ADP-forming) | ATP + CoA + Succinate <=> ADP + Phosphate + Succinyl-CoA | cytosol | 6.2.1.5 | ABAYE_RS04450 and ABAYE_RS04455 | -
MDH: Malate dehydrogenase | L-Malate + NAD+ <=> H+ + NADH + Oxaloacetate | cytosol | 1.1.1.37, 1.1.1.299 | ABAYE_RS02855 | -
FUM: Fumarase | Fumarate + H2O <=> L-Malate | cytosol | 4.2.1.2 | ABAYE_RS08160 or ABAYE_RS16340 | -
FRD2: Fumarate reductase | Fumarate + Menaquinol 8 => Menaquinone 8 + Succinate | cytosol | - | ABAYE_RS04415 and ABAYE_RS04420 and ABAYE_RS04425 and sdhB | -
SUCD1: Succinate dehydrogenase | FAD + Succinate => FADH2 + Fumarate | cytosol | 1.3.5.1 | ABAYE_RS04415 and ABAYE_RS04420 and ABAYE_RS04425 and sdhB | -
FRD3: Fumarate reductase | 2-Demethylmenaquinol 8 + Fumarate => 2-Demethylmenaquinone 8 + Succinate | cytosol | 1.3.99.1 | ABAYE_RS04415 and ABAYE_RS04420 and ABAYE_RS04425 and sdhB | -